NHERF4: pathway-derived functional interactions
Reactome functional interaction network. Organism: Homo sapiens.

NHERF4 inhibits (-) [inhibition] GUCY2C.